Enzyme: indoleacetate---CoA ligase
EC 6.2.1.75
Class: Ligases > Forming carbon-sulfur bonds > Acid-thiol ligases
Systematic name: (indol-3-yl)acetate:CoA ligase (AMP-forming)
Also called: iaaB (gene name)

## Reaction
  ATP + (indol-3-yl)acetate + CoA = AMP + diphosphate + (indol-3-yl)acetyl-CoA

## Reactions in KEGG
  ATP + Indole-3-acetate + CoA <=> AMP + Diphosphate + S-2-(Indol-3-yl)acetyl-CoA (R12968)

## Substrates
  ATP; (indol-3-yl)acetate; CoA

## Products
  AMP; diphosphate; (indol-3-yl)acetyl-CoA

## Comment
  The enzyme, characterized from the bacterium Aromatoleum aromaticum, is involved in degradation of (indol-3-yl)acetate. It is also active with phenylacetate and the non-physiological compound (2-naphthyl)acetate.

## Orthologs
  indoleacetate---CoA ligase (iaaB, K25760)

## History
  EC 6.2.1.75 created 2022

## References
  Schuhle K et al. An indoleacetate-CoA ligase and a phenylsuccinyl-CoA transferase involved in anaerobic metabolism of auxin. Environ Microbiol 18:3120-32 (2016) PMID:27102732
